Probenecid (JP18/USP/INN)
KEGG drug D00475
Also called: Benemid (TN)

[Properties]
  Formula: C13H19NO4S
  Exact mass: 285.1035
  Mol weight: 285.36

[Efficacy]
  Gout suppressant, Uricosuric

[Diseases]
  Gout and gouty arthritis

[Class]
  Musculo-skeletal system agent
  DG02042  Uricosurics

[Classification]
  Anatomical Therapeutic Chemical (ATC) classification > M MUSCULO-SKELETAL SYSTEM > M04 ANTIGOUT PREPARATIONS > M04A ANTIGOUT PREPARATIONS > M04AB Preparations increasing uric acid excretion > M04AB01 Probenecid
  USP drug classification > Antigout Agents > Probenecid
  Therapeutic category of drugs in Japan > 3  Agents affecting metabolism > 39  Other agents affecting metabolism > 394  Gout preparations > 3942  Probenecids
  Drug groups > Musculo-skeletal system agent > DG02042  Uricosurics
  Drugs listed in the Japanese Pharmacopoeia > Chemicals

[Comment]
  Same as: C07372
  Therapeutic category: 3942
  ATC code: M04AB01
  Product: D00475<JP/US>
  Product (mixture): D11574<US> D12976<US>

[Cross-references]
  CAS: 57-66-9
  PubChem: 7847541
  PDB-CCD: RTO[PDBj]
  LigandBox: D00475
  NIKKAJI: J1.382J
